Pathway figure: Non-Coding RNA in Neurological Complications Associated With Enterovirus 71
Paper: Role of Non-Coding RNA in Neurological Complications Associated With Enterovirus 71. Feixiang Yang, et al. Front Cell Infect Microbiol. 2022;12:873304. PMC9081983, F1

Caption: Role of ncRNAs in EV71 invasion through blood-brain barrier. (A) Direct invasion. miR-23b and miR-2911 downregulate junction protein claudin-5 and upregulate EV71 receptor vimentin, resulting in damage to blood-brain barrier and the attachment of EV71 through modulating VP1 expression. (B) Retrograde axonal transport. miR-105 and miR-9 can target peripherin, which facilitates EV71 attachment and replication, to modulate viral retrograde axonal transport. (C) “Trojan Horse” pathway. EV71 can hijack immune cells to intrude CNS, miR-3473a may mediate leukocyte trans-endothelial migration and induce BBB disruption associated with EV71. “*”: non-EV71-infected disease model.
